MNXR199949: reaction in the MetaNetX namespace

Reaction: a D-alanyl-[SulM alanyl-carrier protein domain] (MNXM1562840) = an L-alanyl-[SulM alanyl-carrier protein domain] (MNXM1562941)
Mass and charge balanced.

The same reaction in each source database:
- MetaCyc RXN-23291: an L-alanyl-[SulM alanyl-carrier protein domain] => a D-alanyl-[SulM alanyl-carrier protein domain]
